# Uncharacterized protein YddB (yddB, b1495, UniProt P31827)

Organism: Escherichia coli K-12 MG1655
General function: transport

## Gene Ontology
Function: membrane; receptor activity; transport